Organism: Ralstonia pickettii 12J
Source: RegPrecise 3
Regulator type: RNA regulatory element
Size: 1 genes in 1 operons
Method: comparative genomics reconstruction; positions are relative to the first gene's start codon

Regulated operons:
Operon ribB
  Element: TACGTCTTCAGGGCG... at -281 (score 108.3)
  ribB (Rpic_4191): 3,4-dihydroxy-2-butanone 4-phosphate synthase

Regulon: FMN regulon
Biological process: Riboflavin biosynthesis
Effector: Flavin mononucleotide
Regulator family: RF00050
Regulog: FMN - Ralstonia
